NEDD8 (Homo sapiens): relations recorded in PhosphoSitePlus

NEDD8 has its phosphorylation controlled by PINK1 [PMID 22617229, 24719451, 27251275, 34642328].